CKMT1A (Homo sapiens): relations recorded in HumanCyc
Pathway Commons derived these pairs by rule from the database's reactions. Any PMIDs belong to those reactions, and may not test the pair.

CKMT1A catalyses a step that follows the step catalysed by GAMT [PMID 2324105, 2914937, 8651275, 9722522, 10674997, 11154064 and 2 more]; SLC6A8 [PMID 2324105, 2914937, 7945388, 7953292, 9722522, 10674997 and 4 more].